Equation: (+)-piperitol + reduced [NADPH--hemoprotein reductase] + O2 = (+)-sesamin + oxidized [NADPH--hemoprotein reductase] + 2 H2O + H(+)
Left side:
- (+)-piperitol [4-[(1S,3aR,4S,6aR)-4-(1,3-benzodioxol-5-yl)tetrahydrofuro[3,4-c]furan-1-yl]-2-methoxyphenol]: CHEBI:141003; formula C20H20O6, charge 0; SMILES COc1cc([C@H]2OC[C@H]3[C@@H]2CO[C@@H]3c2ccc3c(c2)OCO3)ccc1O
- reduced [NADPH--hemoprotein reductase]: GENERIC:11964; reactive part FMNH2 (CHEBI:57618)
- O2 [dioxygen]: CHEBI:15379; formula O2, charge 0; SMILES O=O
Right side:
- (+)-sesamin: CHEBI:66470; formula C20H18O6, charge 0; SMILES c1cc2c(cc1[C@H]1OC[C@H]3[C@@H]1CO[C@@H]3c1ccc3c(c1)OCO3)OCO2
- oxidized [NADPH--hemoprotein reductase]: GENERIC:11965; reactive part FMN (CHEBI:58210)
- H(+) [hydron]: CHEBI:15378; formula H, charge 1; SMILES [H+]
- 2 x H2O [water]: CHEBI:15377; formula H2O, charge 0; SMILES O
Reaction SMILES (left to right): [H][C@]12CO[C@H](C3=CC4=C(C=C3)OCO4)[C@@]1([H])CO[C@@H]2C1=CC(OC)=C(O)C=C1.CC1=C(C)C=C2C(=C1)NC1=C(NC(=O)NC1=O)N2C[C@H](O)[C@H](O)[C@H](O)COP(=O)([O-])[O-].O=O>>[H][C@]12CO[C@H](C3=CC4=C(C=C3)OCO4)[C@@]1([H])CO[C@@H]2C1=CC2=C(C=C1)OCO2.CC1=C(C)C=C2C(=C1)/N=C1/C(=O)[N-]C(=O)N=C1N2C[C@H](O)[C@H](O)[C@H](O)COP(=O)([O-])[O-].[H]O[H].[H]O[H].[H+]
Status: approved, chemically balanced.

Enzymes curated in Swiss-Prot (2 proteins, 2 organisms):
- Sesamum indicum (Oriental sesame) (Sesamum orientale): CYP81Q1 (Q33DY0; physiological direction left-to-right; experimental; PMID:16785429)
- Sesamum radiatum (Black benniseed): CYP81Q2 (Q33DX9; physiological direction left-to-right; experimental; PMID:16785429)

Literature: PMID:16785429

Enzyme classification: EC 1.14.19.74, (+)-piperitol/(+)-sesamin synthase
Gene Ontology function: GO:0102915 piperitol synthase activity
Cross-references: MetaCyc RXN-8695
Rhea entry RHEA:56780.
